Pathway: L-phenylalanine biosynthesis
Organism: Lactococcus lactis subsp. lactis (strain IL1403) (Streptococcus lactis)

Class: Amino-acid biosynthesis

Sub-pathway: phenylpyruvate from prephenate
Step 1 of 1: Prephenate dehydratase, gene pheA (LL1742), UniProt Q9CEU2, EC 4.2.1.51
  prephenate + H(+) = 3-phenylpyruvate + CO2 + H2O [RHEA:21648]
